Automatic matches of the figure's words to Homo sapiens gene names (unchecked): TGFB1, TGFB2, TGFB3, TGFBR1, MAPK8, MAPK9, MAPK10, MYC

Caption: Pro-inflamatory cytokine (CK) such as tumor necrosis factor (TNF)-α and interleukin 6 (IL-6) shifted hepatic TGF-β signaling from the tumor-suppressive pSmad3C pathway to the oncogenic JNK-dependent pSmad3L pathway in NASH liver.
Paper: Smad Phospho-Isoforms for Hepatocellular Carcinoma Risk Assessment in Patients with Nonalcoholic Steatohepatitis. Kanehiko Suwa, et al. Cancers (Basel). 2020 Feb;12(2):286. PMC7073158, F7
Pathway figure: Pro-inflamatory cytokine (CK) such as tumor necrosis factor (TNF)A and interleukin 6 (IL-6) shifted hepatic TGFB signaling from the tumor-suppressive pSmad3C pathway to the oncogenic JNK-dependent pSmad3L pathway in NASH liver
